JAK-STAT signaling in tandem with multiple cytokines and hormones participates in the regulation of Beta-cells
Cellular signaling pathways regulating β-cell proliferation as a promising therapeutic target in the treatment of diabetes. Wen-Juan Jiang, et al. Exp Ther Med. 2018 Oct;16(4):3275-3285. PMC6143874, F3

JAK-STAT signaling in tandem with multiple cytokines and hormones participates in the regulation of β-cells. Circles of the same color represent signals within the same pathway. Red and black lines indicate inhibition and promotion, respectively. JAK-STAT, janus kinase-signal transducers and activators of transcription; EPO, erythropoietin; GH, growth hormone; PRL, prolactin; FOXM1, forkhead box protein M1; cdk, cyclin-dependent kinase; SOCS, suppressor of cytokine signaling; CISH, cytokine-inducible SH2 domain-containing proteins; IFN-γ, interferon-γ; IFN-γR, interferon-γ receptor; IL-6, interleukin 6; IL-6R, interleukin 6 receptor; PKB, protein kinase B; MAPK, mitogen-activated protein kinase; mTORC1, mechanistic target of rapamycin complex 1; Ras, rat sarcomas; P, phosphorylated.

Candidate Homo sapiens genes, from OCR of the figure and alias matching: EPO, PRL, FOXM1, CCND2, CCND1, CCND3, CDK4
Candidate Mus musculus genes, from OCR of the figure and alias matching: Gh, Epo, Prl, ras, Foxm1, Ccnd2, Ccnd1, Ccnd3, Cdk4, Apk
